Cancer cells undergo the Warburg effect to support their rapid proliferation
The Microbiome and Its Potential as a Cancer Preventive Intervention. Scott J. Bultman. Semin Oncol. ;43(1):97-106. PMC4789109, F7

Cancer cells undergo the Warburg effect to support their rapid proliferation. Normal cells that are not transformed usually metabolize glucose by undergoing oxidative metabolism in the mitochondria (TCA cycle and OXPHOS), which yields 36 ATPs per glucose molecule. In contrast, cancer cells undergo aerobic glycolysis and generate lactate as an end product, which yields 4 ATPs per glucose molecule (only 2 ATPs if oxygen is limited in a hypoxic environment). The cancer cell makes up for this inefficient energy production mechanism by upregulating glucose transporters (GLUTs) and increasing glucose uptake, and this is the basis for tumor imaging in the clinic (via FDG-PET). Because glucose is not metabolized completely to CO2, the pentose phosphate pathway and salvage pathways scavenge carbons and nitrogens from glycolytic intermediates to replenish the pools of dNTPs, amino acids (AAs), and fatty acids (FAs). This serves a conduit for biosynthetic pathways to replicate DNA in the nucleus, all of the proteins in the proteome, and lipids. The rationale behind this strategy is that acquiring the raw materials to double cellular biomass is a more important challenge for rapidly dividing cancer cells than generating sufficient ATP levels.
